Bhlha15 (MGI:MGI:891976)
GO-CAM causal activity model. Organism: Mus musculus.

Annotated activities:
- Bhlha15 has DNA binding [PMID 9073453]
- Bhlha15 has identical protein binding; input Bhlha15 [PMID 15024058]
- Bhlha15 acts causally upstream of or within regulation of DNA-templated transcription [PMID 9073453]
- Bhlha15 acts causally upstream of or within cell maturation (occurs in pancreas; results in maturation of acinar cell) [PMID 15024058]
- Bhlha15 acts causally upstream of or within mitochondrial calcium ion transmembrane transport (occurs in acinar cell) [PMID 15665001]
- Bhlha15 acts causally upstream of or within cell maturation (occurs in islets of Langerhans; results in maturation of type B pancreatic cell) [PMID 16423820]
- Bhlha15 acts causally upstream of or within Golgi organization (occurs in acinar cell) [PMID 15665001]
- Bhlha15 acts causally upstream of or within G protein-coupled receptor signaling pathway [PMID 11696558]
- Bhlha15 acts causally upstream of or within glucose homeostasis [PMID 16423820]
- Bhlha15 acts causally upstream of or within calcium-mediated signaling (occurs in acinar cell) [PMID 15665001]
- Bhlha15 acts causally upstream of or within intracellular distribution of mitochondria (occurs in acinar cell) [PMID 15665001]
- Bhlha15 acts causally upstream of or within positive regulation of transcription by RNA polymerase II (input Gjb1) [PMID 15024058]
- Bhlha15 acts causally upstream of or within cell-cell signaling (occurs in pancreas) [PMID 12829745]
Other statements:
- Bhlha15 (located in nucleus (part of pancreas; part of exocrine cell)) [PMID 16423820]
- Bhlha15 (located in nucleus) [PMID 12921743]